# CTSH
Organism: Homo sapiens
Identifier: P09668
Protein name: Pro-cathepsin H

Regulation collected from pathway and interaction resources:
- FOXP3 (Forkhead box protein P3) regulates transcription of CTSH [HTRIdb; PMID 20554955]
- GATA2 (Endothelial transcription factor GATA-2) induces transcription of CTSH [DoRothEA-A, ENCODE-distal, ORegAnno, PAZAR, DoRothEA confidence A; PMID 22951020]
- Binding partners, no direction known: CSTA [BioGRID, HINT, HPRD, SPIKE; PMID 12581647, 33961781, 16189514]; CSTB [HINT, HPRD; PMID 11514663, 33961781]

Intercellular roles and location: ecm, extracellular, intracellular, receptor, transmembrane